Organism: Mus musculus
Assembly: Heterotetramer

Components:
Pkd1 (Polycystin-1, UniProt O08852), 1 copy
Pkd2 (Polycystin-2, UniProt O35245), 3 copies

Evidence: biological system reconstruction evidence based on orthology evidence used in manual assertion (ECO:0005544)

Complex: PKD1-PKD2 Polycystin complex
Complex Portal accession: CPX-4041
Also called: PKD1/2 complex; Polycystin-1/Polycystin-2 complex

Appears to form a calcium-permeable ion channel in the primary cilia with a role in fluid-flow mechano-sensation in the renal epithelium. May act as a regulator of cilium length. Recent results suggest that Pkd2 may function independently as a monovalent cation-selective channel and that Pkd1 serves as the receptor to sense chemical and mechanical force stimuli.

Properties: Pkd1 exhibits a typical voltage-gated ion channel fold that interacts with Pkd2 to form a domain-swapped, non-canonical transient receptor potential (TRP) channel. The transmembrane region of the complex is comprised of 29 transmembrane helices. In the closed conformation, three cavity-facing positively charged basic residues protrude into the putative ion-conducting path preventing conductivity.

Gene Ontology: membrane (GO:0016020); calcium ion transport (GO:0006816); cilium (GO:0005929); voltage-gated calcium channel activity (GO:0005245); JAK-STAT cascade (GO:0007259); polycystin complex (GO:0002133); Wnt signaling pathway (GO:0016055)